lauryl-hydroxychlorobactene glucoside biosynthesis (MetaCyc pathway; reactions matched in BKMS-react)

1. Chlorobactene + H2O <=> Hydroxychlorobactene
   enzyme: carotenoid 1,2-hydratase (EC 4.2.1.131)
   note: hydroxyneurosporene dehydrogenase(crtC); natural substrates
   ids: KEGG R07543; MetaCyc RXN-19138
2. UDP-alpha-D-glucose + 1-hydroxychlorobactene = UDP + hydroxychlorobactene glucoside + H+
   enzyme:  (EC 2.4.1.M32)
   note: natural substrates
   ids: MetaCyc RXN-19139
3. hydroxychlorobactene glucoside + lauroyl-CoA = lauryl-hydroxychlorobactene glucoside + coenzyme A
   enzyme:  (EC 2.3.1.M48)
   note: natural substrates
   ids: MetaCyc RXN-19140
Gene names in square brackets are Swiss-Prot proteins with that EC number.